Protein: Alyref2 (Aly/REF export factor 2)
Species: Mus musculus
Database: PhosphoSitePlus regulatory sites
Protein type: DNA-binding; RNA-binding
UniProt: Q9JJW6

Modified sites with a known effect (10):
- R24 monomethylation: RNQRRVNrGGGPRRN | function: molecular association, regulation | other binding: RNA (disrupted) | PMID 20129943
- R32 monomethylation: GGGPRRNrPAIARGG | function: molecular association, regulation | other binding: RNA (disrupted) | PMID 20129943
- R37 monomethylation: RNRPAIArGGRNRPA | function: molecular association, regulation | other binding: RNA (disrupted) | PMID 20129943
- R40 dimethylation: PAIARGGrNRPAPYS | function: molecular association, regulation | other binding: RNA (disrupted) | PMID 20129943
- R166 dimethylation: RPAQSGNrGGMTRSR | domain FoP_duplication | function: molecular association, regulation | other binding: RNA (disrupted) | PMID 20129943
- R171 monomethylation: GNRGGMTrSRGSGGF | domain FoP_duplication | function: molecular association, regulation | other binding: RNA (disrupted) | PMID 20129943
- R173 dimethylation: RGGMTRSrGSGGFGG | domain FoP_duplication | function: molecular association, regulation | other binding: RNA (disrupted) | PMID 20129943
- R181 dimethylation: GSGGFGGrGSQGRGR | domain FoP_duplication | function: molecular association, regulation | other binding: RNA (disrupted) | PMID 20129943
- R186 dimethylation: GGRGSQGrGRGTGRN | domain FoP_duplication | function: molecular association, regulation | other binding: RNA (disrupted) | PMID 20129943
- R188 dimethylation: RGSQGRGrGTGRNSK | domain FoP_duplication | function: molecular association, regulation | other binding: RNA (disrupted) | PMID 20129943
